Target family: Other non-GPCR 7TM proteins
Class: G protein-coupled receptor

Members:
- GPR107: GPR107 (G protein-coupled receptor 107)
- GPR137: GPR137 (G protein-coupled receptor 137)
- TPRA1: TPRA1 (transmembrane protein adipocyte associated 1)
- GPR157: GPR157 (G protein-coupled receptor 157)